MNXR157392: Fatty Acid Beta Oxidation (C22:6->C22:5), Mitochondrial

Reaction: H(+) + NADPH + 2,4,7,10,13,16-Docosahexenoyl Coenzyme A = NADP(+) + 3,7,10,13,16-Docosapentenoyl Coenzyme A
Mass and charge balanced.
Compounds:
- H(+) (MNXM1; mnx:PROTON), H, charge 1, SMILES [H+]
- NADPH (MNXM738702; chebi:57783), C21H26N7O17P3, charge -4, SMILES NC(=O)C1=CN([C@@H]2O[C@H](COP(=O)([O-])OP(=O)([O-])OC[C@H]3O[C@@H](N4C=NC5=C4N=CN=C5N)[C@H](OP(=O)([O-])[O-])[C@@H]3O)[C@@H](O)[C@H]2O)C=CC1
- 2,4,7,10,13,16-Docosahexenoyl Coenzyme A (MNXM744692; biggM:docohexcoa), C43H62N7O17P3S, charge -4, SMILES CCCCC/C=C\C/C=C\C/C=C\C/C=C\C/C=C\C=C\C(=O)SCCNC(=O)CCNC(=O)C(O)C(C)(C)COP(=O)([O-])OP(=O)([O-])OC[C@H]1O[C@@H](N2C=NC3=C(N)N=CN=C32)[C@@H](O)[C@H]1OP(=O)([O-])[O-]
- NADP(+) (MNXM5; chebi:58349), C21H25N7O17P3, charge -3, SMILES NC(=O)C1=CC=C[N+]([C@@H]2O[C@H](COP(=O)([O-])OP(=O)([O-])OC[C@H]3O[C@@H](N4C=NC5=C4N=CN=C5N)[C@H](OP(=O)([O-])[O-])[C@@H]3O)[C@@H](O)[C@H]2O)=C1
- 3,7,10,13,16-Docosapentenoyl Coenzyme A (MNXM744423; biggM:3docopencoa), C43H64N7O17P3S, charge -4, SMILES CCCCC/C=C\C/C=C\C/C=C\C/C=C\CC/C=C\CC(=O)SCCNC(=O)CCNC(=O)[C@H](O)C(C)(C)COP(=O)([O-])OP(=O)([O-])OC[C@H]1O[C@@H](N2C=NC3=C2N=CN=C3N)[C@H](O)[C@@H]1OP(=O)([O-])[O-]

The same reaction in each source database:
- BiGG FAOXC226C225m (Fatty Acid Beta Oxidation (C22:6->C22:5), Mitochondrial): Nicotinamide adenine dinucleotide phosphate + 3,7,10,13,16-Docosapentenoyl Coenzyme A = H+ + Nicotinamide adenine dinucleotide phosphate - reduced + 2,4,7,10,13,16-Docosahexenoyl Coenzyme A
- BiGG FAOXC226C225x (Fatty Acid Beta Oxidation (C22:6->C22:5), Peroxisomal): Nicotinamide adenine dinucleotide phosphate + 3,7,10,13,16-Docosapentenoyl Coenzyme A = H+ + Nicotinamide adenine dinucleotide phosphate - reduced + 2,4,7,10,13,16-Docosahexenoyl Coenzyme A
